Organism: Homo sapiens
Source: CORUM
Cell line: HeLa cells
Purification: two hybrid; coimmunoprecipitation; chromatography technology; pull down
Reference: PMID 9323142

Subunits (3):
- RAB5A (RAB5A, member RAS oncogene family): Ras-related protein Rab-5A
- RABEP1 (rabaptin, RAB GTPase binding effector protein 1): Rab GTPase-binding effector protein 1
- RABGEF1 (RAB guanine nucleotide exchange factor 1): Rab5 GDP/GTP exchange factor

Complex: RAB5A-RABEP1-RABGEF complex
The Rab5-binding protein, Rabex-5, forms a tight physical complex with Rabaptin-5, and this complex is required for both the homotypic and heterotypic endosome fusion.
Synonyms: RAB5-RABAPTIN5–RABEX5 complex
Functions: endocytosis; endosomal vesicle fusion; membrane fusion
